Organism: Enterobacter sp. (strain 638)

Member: Phospho-N-acetylmuramoyl-pentapeptide-transferase, gene mraY (Ent638_0633), UniProt A4W6J0, EC 2.7.8.13
  UDP-N-acetyl-alpha-D-muramoyl-L-alanyl-gamma-D-glutamyl-meso-2,6-diaminopimeloyl-D-alanyl-D-alanine + di-trans,octa-cis-undecaprenyl phosphate = di-trans,octa-cis-undecaprenyl diphospho-N-acetyl-alpha-D-muramoyl-L-alanyl-D-glutamyl-meso-2,6-diaminopimeloyl-D-alanyl-D-alanine + UMP [RHEA:28386]
  Cofactors: Mg(2+)
  Location: Cell inner membrane; Multi-pass membrane protein
  Evidence for the pathway: by sequence model
Member: UDP-N-acetylglucosamine 1-carboxyvinyltransferase, gene murA (Ent638_3625), UniProt A4WF02, EC 2.5.1.7
  phosphoenolpyruvate + UDP-N-acetyl-alpha-D-glucosamine = UDP-N-acetyl-3-O-(1-carboxyvinyl)-alpha-D-glucosamine + phosphate [RHEA:18681]
  Location: Cytoplasm
  Function: Cell wall formation. Adds enolpyruvyl to UDP-N-acetylglucosamine.
  Evidence for the pathway: by sequence model
Member: UDP-N-acetylmuramate--L-alanine ligase, gene murC (Ent638_0637), UniProt A4W6J4, EC 6.3.2.8
  UDP-N-acetyl-alpha-D-muramate + L-alanine + ATP = UDP-N-acetyl-alpha-D-muramoyl-L-alanine + ADP + phosphate + H(+) [RHEA:23372]
  Location: Cytoplasm
  Function: Cell wall formation.
  Evidence for the pathway: by sequence model
Member: UDP-N-acetylmuramoyl-L-alanyl-D-glutamate--2,6-diaminopimelate ligase, gene murE (Ent638_0631), UniProt A4W6I8, EC 6.3.2.13
  UDP-N-acetyl-alpha-D-muramoyl-L-alanyl-D-glutamate + meso-2,6-diaminopimelate + ATP = UDP-N-acetyl-alpha-D-muramoyl-L-alanyl-gamma-D-glutamyl-meso-2,6-diaminopimelate + ADP + phosphate + H(+) [RHEA:23676]
  Cofactors: Mg(2+)
  Location: Cytoplasm
  Evidence for the pathway: by sequence model

Pathway: peptidoglycan biosynthesis (cell wall biogenesis) in Enterobacter sp. (strain 638).
